KMT5A
Organism: Homo sapiens
Identifier: Q9NQR1
Protein name: N-lysine methyltransferase KMT5A

Regulation collected from pathway and interaction resources:
- DTL (Denticleless protein homolog) inhibits KMT5A [BioGRID, ELM, HINT, LMPID, SPIKE; PMID 20932471, 20932472, 21220508, 21035370]
- CCNB1+CDK1 complex activates KMT5A [SIGNOR; PMID 20966048]
- CDC14A (Dual specificity protein phosphatase CDC14A) inhibits KMT5A [DEPOD, SIGNOR; PMID 20966048]
- CDC14B (Dual specificity protein phosphatase CDC14B) inhibits KMT5A [DEPOD, SIGNOR; PMID 20966048]
- CDK1 (Cyclin-dependent kinase 1) activates KMT5A [HPRD, PhosphoSite, SIGNOR, iPTMnet, phosphoELM; PMID 20966048]
- CUL1+FBXW7+RBX1+SKP1 complex activates KMT5A [SPIKE; PMID 18418072]
- PPARG (Peroxisome proliferator-activated receptor gamma) activates KMT5A [SPIKE; PMID 20592862]
- PRDM2 (PR domain zinc finger protein 2) induces transcription of KMT5A [TRRUST, DoRothEA confidence D; PMID 24423864]
- STAT6 (Signal transducer and activator of transcription 6) regulates transcription of KMT5A [PAZAR; PMID 21828071]
- hsa-miR-502-5p targets the mRNA of KMT5A [miRTarBase, miRecords; PMID 24146953, 19789321]
- hsa-miR-127 targets the mRNA of KMT5A [miRTarBase; PMID 26707641]
- Phosphorylation at Ser59 by CDK1 [HPRD, PhosphoSite, phosphoELM]
- Dephosphorylation at Ser100 by CDC14A [DEPOD, SIGNOR; PMID 20966048]; CDC14B [DEPOD, SIGNOR; PMID 20966048]
- Phosphorylation at Ser100 by CDC14A [SIGNOR; PMID 20966048]; CDK1 [PhosphoSite, SIGNOR; PMID 20966048]; CDC14B [SIGNOR; PMID 20966048]; CCNB1 [SIGNOR; PMID 20966048]
- Binding partners, no direction known: KMT5A [HINT, HPRD; PMID 15933069, 15933070, 19088188, 27804297, 27994746, 31081496, 12540855]; PCNA [BioGRID, ELM, HINT, LMPID, SPIKE; PMID 18166648, 20932472, 21220508, 18319261, 21035370, 22556262, 27462463]

Intercellular roles and location: intracellular, receptor